Compound: Geranoyl-CoA
KEGG compound C01920
Also called: cis-Geranyl-CoA

## Properties
* Formula: C31H50N7O17P3S
* Exact mass: 917.2197
* Mol weight: 917.75

## Reactions
* ATP + Geranoyl-CoA + HCO3- <=> ADP + Orthophosphate + 3-(4-Methylpent-3-en-1-yl)pent-2-enedioyl-CoA (R03494, EC 6.4.1.5)
* Citronellyl-CoA + Acceptor <=> Geranoyl-CoA + Reduced acceptor (R08089, EC 1.3.99.-)
* trans-Geranyl-CoA <=> Geranoyl-CoA (R08098, EC 5.2.1.-)

## Pathways
* Pinene, camphor and geraniol degradation (map00907)
* Microbial metabolism in diverse environments (map01120)

## Cross-references
* PubChem: 5026
* ChEBI: 15523
* NIKKAJI: J2.609.446A
